# Pk and P antigens biosynthesis
KEGG network element N01679, Homo sapiens
Type: Reference

Definition:
LacCer -- A4GALT*P1 -> Pk -- B3GALNT1*P -> P // GBGT1*Fs-

Steps:
(1) LacCer (Lactosylceramide) is converted or moved to Pk (Globotriaosylceramide) by A4GALT*P1 (A4GALT*).
(2) Pk is converted or moved to P (Globoside) by B3GALNT1*P (B3GALNT1*).
(3) The allele GBGT1*Fs- (GBGT1*) does not act on P.

Variants:
* 53947v1 (A4GALT*P1)  A4GALT P1+, Pk+ allele
* 8706v1 (B3GALNT1*P)  B3GALNT1 P+ allele
* 26301v1 (GBGT1*Fs-)  GBGT1 FORS- allele

Metabolites:
* Lactosylceramide (G00092)
* Globotriaosylceramide (G00093)
* Globoside (G00094)

Genes:
* A4GALT; alpha 1,4-galactosyltransferase (P blood group) (GeneID 53947)
* B3GALNT1; beta-1,3-N-acetylgalactosaminyltransferase 1 (globoside blood group) (GeneID 8706)
* GBGT1; globoside alpha-1,3-N-acetylgalactosaminyltransferase 1 (FORS blood group) (GeneID 26301)

Network maps:
* Blood group carbohydrate antigen biosynthesis (nt06035)

Pathways:
* Glycosphingolipid biosynthesis - globo and isoglobo series (hsa00603)

References:
* Kaczmarek R et al. Human Gb3/CD77 synthase reveals specificity toward two or four different acceptors depending on amino acid at position 211, creating P(k), P1 and NOR  blood group antigens. Biochem Biophys Res Commun 470:168-174 (2016) doi:10.1016/j.bbrc.2016.01.017
